Organism: Homo sapiens

Complexes listed under this subunit:
- [this subunit] x2 [PDB; PDB:1o5c, PDB:1gj8, PDB:4mny, PDB:1gjc, PDB:1o5a, PDB:2i9a, PDB:1gj7, PDB:5hgg]

Subunit: PLAU